GTP cyclohydrolase 1 feedback regulatory protein (gene GCHFR, UniProt P30047, HMDBP01961, locus 15q15); also called GFRP, GTP cyclohydrolase I feedback regulatory protein, p35

Organism: Homo sapiens
Location: Nucleus; Cytoplasm; cytosol; Nucleus membrane
General function: Involved in protein binding
Specific function: Mediates tetrahydrobiopterin inhibition of GTP cyclohydrolase 1. This inhibition is reversed by L-phenylalanine
Domains: GFRP (PF06399)

Pathways:
Dopa-responsive dystonia (SMP00486); Hyperphenylalaniemia due to guanosine triphosphate cyclohydrolase deficiency (SMP00487); Hyperphenylalaninemia due to 6-pyruvoyltetrahydropterin synthase deficiency (ptps) (SMP00488); Hyperphenylalaninemia due to dhpr-deficiency (SMP00489); Pterine Biosynthesis (SMP00005); Segawa syndrome (SMP00490); Sepiapterin reductase deficiency (SMP00491)

Associated metabolites:
Guanosine triphosphate; Tetrahydrobiopterin (PMID 9930739)

Gene Ontology:
Function: protein binding; binding
Process: biological regulation; negative regulation of biosynthetic process; regulation of biosynthetic process; regulation of biological process; regulation of metabolic process

References:
PMID 14702039, PMID 15489334, PMID 1286669, PMID 16778797, PMID 16696853